RHEA:73243: scutellarein 7-methyl ether + S-adenosyl-L-methionine = cirsimaritin + S-adenosyl-L-homocysteine + H(+)

Left side:
- scutellarein 7-methyl ether: CHEBI:192701; formula C16H12O6, charge 0; SMILES COc1cc2oc(-c3ccc(O)cc3)cc(=O)c2c(O)c1O
- S-adenosyl-L-methionine [S-adenosyl-L-methionine zwitterion]: CHEBI:59789; formula C15H23N6O5S, charge 1; SMILES C[S+](CC[C@H]([NH3+])C(=O)[O-])C[C@H]1O[C@@H](n2cnc3c(N)ncnc32)[C@H](O)[C@@H]1O
Right side:
- cirsimaritin: CHEBI:81337; formula C17H14O6, charge 0; SMILES COc1cc2oc(-c3ccc(O)cc3)cc(=O)c2c(O)c1OC
- S-adenosyl-L-homocysteine [S-adenosyl-L-homocysteine zwitterion]: CHEBI:57856; formula C14H20N6O5S, charge 0; SMILES Nc1ncnc2c1ncn2[C@@H]1O[C@H](CSCC[C@H]([NH3+])C(=O)[O-])[C@@H](O)[C@H]1O
- H(+) [hydron]: CHEBI:15378; formula H, charge 1; SMILES [H+]
Reaction SMILES (left to right): COC1=CC2=C(C(=O)C=C(C3=CC=C(O)C=C3)O2)C(O)=C1O.C[S+](CC[C@H]([NH3+])C(=O)[O-])C[C@H]1O[C@@H](N2C=NC3=C2N=CN=C3N)[C@H](O)[C@@H]1O>>COC1=CC2=C(C(=O)C=C(C3=CC=C(O)C=C3)O2)C(O)=C1OC.NC1=NC=NC2=C1N=CN2[C@@H]1O[C@H](CSCC[C@H]([NH3+])C(=O)[O-])[C@@H](O)[C@H]1O.[H+]
Status: approved, chemically balanced.
Gene Ontology function: GO:0102623 scutellarein 7-methyl ether 6-O-methyltransferase activity
Cross-references: MetaCyc RXN-15528

Enzymes curated in Swiss-Prot (2 proteins, 1 organisms):
- Ocimum basilicum (Sweet basil): FOMT4, Flavonoid 6-O-methyltransferase 4 (K0I210; physiological direction left-to-right; experimental; PMID:22923679); FOMT6, Flavonoid 6-O-methyltransferase 6 (K0I986; physiological direction left-to-right; experimental; PMID:22923679)

Literature: PMID:22923679
